IL1RAPL1
Organism: Homo sapiens
Protein name: Interleukin-1 receptor accessory protein-like 1

Ligands in cell-cell communication lists:
- IL18 (Interleukin-18): listed by Baccin 2019 (via LIANA), CellTalkDB, Cellinker (via LIANA), EMBRACE (via LIANA), HPMR (via LIANA), LIANA consensus, LRdb, NicheNet v1, NicheNet v2, OmniPath ligrecextra, Ramilowski 2015, Raredon 2019, connectomeDB2020, iTALK; secreted ligand; literature supported; stimulation; cytokine; Interleukins; PMID 9325300, 11046021
- IL1F10 (Interleukin-1 family member 10): listed by ConnectomeDB2025, ICELLNET (via LIANA), ICELLNET v2, LIANA consensus, NicheNet v2; Cytokine: IL1 family; PMID 22315422, 31387327, 26892022
- IL37 (Interleukin-37): listed by CellPhoneDB (via LIANA), CellTalkDB, LIANA consensus, NicheNet v2; PMID 25654981
- PTPRD (Receptor-type tyrosine-protein phosphatase delta): listed by CellPhoneDB v5, Cellinker (via LIANA), ConnectomeDB2025; ligand-receptor; inferred from the human pair; PMID 29100073, 34966732, 21926414, 25908590
- ADAM20 (Disintegrin and metalloproteinase domain-containing protein 20): listed by Cellinker (via LIANA), NicheNet v2
- APOO (MICOS complex subunit MIC26): listed by Cellinker (via LIANA), NicheNet v2
- CNTN5 (Contactin-5): listed by NicheNet v2
- PTPRG (Receptor-type tyrosine-protein phosphatase gamma): listed by Cellinker (via LIANA)
- PTPRS (Receptor-type tyrosine-protein phosphatase S): listed by Cellinker (via LIANA)
- SIGLEC12 (Sialic acid-binding Ig-like lectin 12): listed by NicheNet v2